# probable glycogen synthase (PA2165); also called glgA

Organism: Pseudomonas aeruginosa PAO1
Location: Cytoplasmic
General function: glucan biosynthetic process, biosynthetic process
Specific function: starch synthase activity, transferase activity, transferring glycosyl groups